MNXR175036: xenobiotic-transporting ATPase

Reaction: H(+) (MNXM1) [side 1] + ADP (MNXM40333) [side 1] + megalomicin C (MNXM738840) [side 2] + phosphate (MNXM9) [side 1] = ATP (MNXM3) [side 1] + megalomicin C (MNXM738840) [side 1] + H2O (WATER) [side 1]
Mass and charge balanced. Transport between compartments.
Compounds:
- H(+) (MNXM1; mnx:PROTON), H, charge 1, SMILES [H+]
- ADP (MNXM40333; chebi:456216), C10H12N5O10P2, charge -3, SMILES NC1=NC=NC2=C1N=CN2[C@@H]1O[C@H](COP(=O)([O-])OP(=O)([O-])[O-])[C@@H](O)[C@H]1O
- megalomicin C (MNXM738840; metacycM:CPD-12967), C46H84N2O16, charge 2, SMILES CC[C@H]1OC(=O)[C@H](C)[C@@H](O[C@H]2C[C@@](C)(OC(C)=O)[C@@H](O)[C@H](C)O2)[C@H](C)[C@@H](O[C@H]2O[C@@H](C)C[C@@H]([NH+](C)C)[C@@H]2O)[C@](C)(O[C@H]2C[C@@H]([NH+](C)C)[C@@H](O)[C@H](C)O2)C[C@@H](C)C(=O)[C@H](C)[C@@H](O)[C@]1(C)O
- phosphate (MNXM9; chebi:43474), HO4P, charge -2, SMILES [H]OP(=O)([O-])[O-]
- ATP (MNXM3; chebi:30616), C10H12N5O13P3, charge -4, SMILES NC1=NC=NC2=C1N=CN2[C@@H]1O[C@H](COP(=O)([O-])OP(=O)([O-])OP(=O)([O-])[O-])[C@@H](O)[C@H]1O
- H2O (WATER; mnx:WATER), H2O, charge 0, SMILES [H]O[H]
EC numbers: 3.6.3.44 (Transferred entry: 7.6.2.2)

The same reaction in each source database:
- ModelSEED rxn18733 (xenobiotic-transporting ATPase; 3.6.3.44-RXN.ce.metaexp.CPD-12967_CPD-12967; ATP phosphohydrolase (steroid-exporting); ATP phosphohydrolase (xenobiotic-exporting); MDR protein; P-glycoprotein; PDR protein; multidrug-resistance protein; pleiotropic-drug-resistance protein; steroid-transporting ATPase): H2O [inside] + ATP [inside] + megalomicin C [inside] = ADP [inside] + Phosphate [inside] + H+ [inside] + megalomicin C [outside]
